Organism: Homo sapiens

Regulation collected from pathway and interaction resources:
- ESR1 (Estrogen receptor) regulates transcription of [this gene product] [ENCODE-proximal, HTRIdb; PMID 18414489]

Intercellular roles and location: intracellular

Target: MAP6D1
Identifier: Q9H9H5
Protein name: MAP6 domain-containing protein 1